S-adenosyl-L-methionine cycle II

Organism: Saccharomyces cerevisiae S288C
Source: YeastPathways SGD 22.5

Identifier: PWY-5041
Synonyms: activated methyl cycle; SAM cycle
Pathway class: S-adenosyl-L-methionine cycle
Linked pathways: L-methionine -> methionine salvage pathway; L-homocysteine -> L-homocysteine biosynthesis
References: PMID 9409150

Steps:
1. ATP + L-methionine + H2O => S-adenosyl-L-methionine + phosphate + diphosphate (EC 2.5.1.6; S-ADENMETSYN-RXN)
   enzyme: methionine adenosyltransferase, encoded by SAM2 (YDR502C); evidence: experimental. Note: S-Adenosylmethionine synthetase 2 is one of two S. cerevisiae enzymes that catalyzes the formation of S-adenosylmethionine. Each enzyme is active independently. [PMID 9409150, 3072475, 1903502]
   enzyme: methionine adenosyltransferase, encoded by SAM1 (YLR180W); cofactors: Mg2+, K+; activated by S-adenosyl-L-methionine; inhibited by GTP (competitive), triphosphate (competitive), cycloleucine (competitive), (2S)-2-aminohex-4-ynoate (competitive), diphosphate (competitive), S-adenosyl-L-methionine, trifluoromethionine (competitive); evidence: experimental. Note: S-Adenosylmethionine synthetase 1 is one of two S. cerevisiae enzymes that catalyzes the formation of S-adenosylmethionine. Each enzyme is active independently. [PMID 9409150, 4552214, 3316224, 194884, 1903502]
   follows step 4
2. S-adenosyl-L-methionine + a demethylated methyl acceptor => S-adenosyl-L-homocysteine + a methylated methyl acceptor + H+ (EC 2.1.1; RXN-7605)
   no enzyme is linked to this step in the database
3. H2O + S-adenosyl-L-homocysteine => L-homocysteine + adenosine (EC 3.13.2.1; ADENOSYLHOMOCYSTEINASE-RXN)
   enzyme: S-adenosyl-L-homocysteine hydrolase, encoded by SAH1 (YER043C)
4. 5-methyltetrahydropteroyl tri-L-glutamate + L-homocysteine <=> L-methionine + tetrahydropteroyl tri-L-glutamate (EC 2.1.1.14; HOMOCYSMET-RXN)
   enzyme: 5-methyltetrahydropteroyltriglutamate—homocysteine S-methyltransferase, encoded by MET6 (YER091C); evidence: experimental, PMID 3542720. Note: Homocysteine methyltransferase catalyzes the synthesis of methionine. [PMID 9409150]   It has been shown that Saccharomyces cerevisiae does not require cobalamin (vitamin B12) for growth, suggesting the use of cobalamin-independent methionine synthase (homocysteine methyltransferase) [PMID 9003798] and reviewed in [PMID 9409150].

Genes (4): SAM2, SAM1, SAH1, MET6
